Low-affinity gluconate transporter (gntU, b4476, UniProt P0AC96); also called Gluconate permease, Gnt-I system

Organism: Escherichia coli K-12 MG1655
Location: Cell inner membrane; Multi-pass membrane protein
General function: Involved in gluconate transmembrane transporter activity
Specific function: Part of the gluconate utilization system Gnt-I; low- affinity intake of gluconate

Metabolites
Gluconic acid; Hydrogen ion

Gene Ontology
Component: cell part; membrane
Function: carboxylic acid transmembrane transporter activity; gluconate transmembrane transporter activity; monocarboxylic acid transmembrane transporter activity; organic acid transmembrane transporter activity; substrate-specific transmembrane transporter activity; transmembrane transporter activity; transporter activity
Process: carboxylic acid transport; establishment of localization; gluconate transport; monocarboxylic acid transport; organic acid transport; transport

References
PMID 9278503, PMID 15919996, PMID 16738553, PMID 9135111, PMID 16397293, PMID 8655507, PMID 8987614